Automatic matches of the figure's words to Homo sapiens gene names (unchecked): EP300, PRKCB, EGFR, RELA, HK2, PRKCG, INSR

Caption: Rooibos compounds (a) (10 (in yellow)) showing the highest degree values with EGFR and (b) (5 (in yellow)) showing highest degree values with IGF1R gene targets related to the HIF-1 signaling pathway.
Paper: Network Pharmacology- and Molecular Dynamics Simulation-Based Bioprospection of Aspalathus linearis for Type-2 Diabetes Care. Ayesha Akoonjee, et al. Metabolites. 2022 Nov;12(11):1013. PMC9692680, F5
Pathway figure: Network Pharmacology- and Molecular Dynamics Simulation-Based Bioprospection of Aspalathus linearis for Type-2 Diabetes Care
